# N,N-Dihydroxy-L-aspartate
KEGG compound C22333
Also called: (2S)-2-(Dihydroxyamino)butanedioic acid

## Properties
- Formula: C4H7NO6
- Exact mass: 165.0273
- Mol weight: 165.10

## Reactions
- N-Hydroxy-L-aspartate + NADPH + H+ + Oxygen <=> N,N-Dihydroxy-L-aspartate + NADP+ + H2O (R12909, EC 1.14.13.248)
- N,N-Dihydroxy-L-aspartate <=> (2S)-2-Nitrosobutanedioate + H2O (R12910, EC 1.14.13.248)

## Cross-references
- PubChem: 497619693
